Regulon: php2 regulon
Species: Schizosaccharomyces pombe
Database: Gene Ontology annotations (PomBase)
Regulator gene: SPBC725.11c, CCAAT-binding factor complex subunit Php2

Activated targets (6):
- fbp1 (SPBC1198.14c), fructose-1,6-bisphosphatase Fbp1: target of DNA-binding transcription activator activity, RNA polymerase II-specific, mutant phenotype, PMID 11238405
- pcl1 (SPBC1683.10c), Fe(2+) transporter Pcl1: target of DNA-binding transcription activator activity, RNA polymerase II-specific, mutant phenotype, during or as part of cellular response to nitrogen starvation, PMID 16963626
- tim18 (SPBP23A10.16), TIM22 inner membrane protein import complex and succinate dehydrogenase (SDH) anchor subunit Tim18: target of DNA-binding transcription activator activity, RNA polymerase II-specific, mutant phenotype, during or as part of cellular response to nitrogen starvation, PMID 16963626
- isa1 (SPCC645.03c), Fe-sulfur protein Isa1: target of DNA-binding transcription activator activity, RNA polymerase II-specific, mutant phenotype, during or as part of cellular response to nitrogen starvation, PMID 16963626
- rip1 (SPBC16H5.06), ubiquinol--cytochrome-c reductase catalytic subunit Rip1: target of DNA-binding transcription activator activity, RNA polymerase II-specific, direct assay, PMID 23832353
- cyc1 (SPCC191.07), cytochrome c: target of DNA-binding transcription activator activity, RNA polymerase II-specific, direct assay, PMID 23832353

Targets with no stated sign (33):
- pma1 (SPAC1071.10c), P3-type proton ATPase Pma1: target of RNA polymerase II cis-regulatory region sequence-specific DNA binding, high-throughput direct assay, PMID 40015273
- ssa1 (SPAC13G7.02c), heat shock protein Ssa1: target of RNA polymerase II cis-regulatory region sequence-specific DNA binding, high-throughput direct assay, PMID 40015273
- upf3 (SPAC13G7.03), protein upf3: target of RNA polymerase II cis-regulatory region sequence-specific DNA binding, high-throughput direct assay, PMID 40015273
- sfp1 (SPAC16.05c), transcription factor Sfp1: target of RNA polymerase II cis-regulatory region sequence-specific DNA binding, high-throughput direct assay, PMID 40015273
- mra1 (SPAC18G6.07c), 18S rRNA pseudouridine methyltransferase Mra1: target of RNA polymerase II cis-regulatory region sequence-specific DNA binding, high-throughput direct assay, PMID 40015273
- tif51 (SPAC26H5.10c), translation elongation factor eIF5A: target of RNA polymerase II cis-regulatory region sequence-specific DNA binding, high-throughput direct assay, PMID 40015273
- mug56 (SPAC26H5.11), spore wall assembly protein: target of RNA polymerase II cis-regulatory region sequence-specific DNA binding, high-throughput direct assay, PMID 40015273
- mug124 (SPBC19C2.06c), protein mug124: target of RNA polymerase II cis-regulatory region sequence-specific DNA binding, high-throughput direct assay, PMID 40015273
- fba1 (SPBC19C2.07), fructose-bisphosphate aldolase Fba1: target of RNA polymerase II cis-regulatory region sequence-specific DNA binding, high-throughput direct assay, PMID 40015273
- prp38 (SPBC19C2.08), U4/U5/U6 small nuclear ribonucleoprotein complex subunit PRP38: target of RNA polymerase II cis-regulatory region sequence-specific DNA binding, high-throughput direct assay, PMID 40015273
- atf1 (SPBC29B5.01), Atf-CREB family transcription factor Atf1: target of RNA polymerase II cis-regulatory region sequence-specific DNA binding, high-throughput direct assay, PMID 40015273
- ght2 (SPBC4B4.08), plasma membrane glucose/fructose:proton symporter Ght2: target of RNA polymerase II cis-regulatory region sequence-specific DNA binding, high-throughput direct assay, PMID 40015273
- ero11 (SPBC4F6.16c), ER oxidoreductin Ero1a: target of RNA polymerase II cis-regulatory region sequence-specific DNA binding, high-throughput direct assay, PMID 40015273
- tcg1 (SPBC660.11), single-stranded telomeric-binding protein Tgc1: target of RNA polymerase II cis-regulatory region sequence-specific DNA binding, high-throughput direct assay, PMID 40015273
- SPOM_SPCC1235.01 (SPCC1235.01), uncharacterized protein: target of RNA polymerase II cis-regulatory region sequence-specific DNA binding, high-throughput direct assay, PMID 40015273
- ssa2 (SPCC1739.13), heat shock protein Ssa2: target of RNA polymerase II cis-regulatory region sequence-specific DNA binding, high-throughput direct assay, PMID 40015273
- SPOM_SPCC417.15 (SPCC417.15), uncharacterized protein: target of RNA polymerase II cis-regulatory region sequence-specific DNA binding, high-throughput direct assay, PMID 40015273
- SPOM_SPCC417.16 (SPCC417.16), NADH:ubiquinone reductase complex subunit: target of RNA polymerase II cis-regulatory region sequence-specific DNA binding, high-throughput direct assay, PMID 40015273
- SPOM_SPCC576.17C (SPCC576.17c), pyridoxamine/pyridoxine/pyridoxal transmembrane transporter: target of RNA polymerase II cis-regulatory region sequence-specific DNA binding, high-throughput direct assay, PMID 40015273
- gdh1 (SPCC622.12c), NADP-specific glutamate dehydrogenase Gdh1: target of RNA polymerase II cis-regulatory region sequence-specific DNA binding, high-throughput direct assay, PMID 40015273
- ctt1 (SPCC757.07c), catalase A: target of RNA polymerase II cis-regulatory region sequence-specific DNA binding, high-throughput direct assay, PMID 40015273
- amt1 (SPCPB1C11.01), plasma membrane ammonium transmembrane transporter Amt1: target of RNA polymerase II cis-regulatory region sequence-specific DNA binding, high-throughput direct assay, PMID 40015273
- SPOM_SPNCRNA.1116 (SPNCRNA.1116), ncRNA: target of RNA polymerase II cis-regulatory region sequence-specific DNA binding, high-throughput direct assay, PMID 40015273
- SPOM_SPNCRNA.1165 (SPNCRNA.1165), ncRNA: target of RNA polymerase II cis-regulatory region sequence-specific DNA binding, high-throughput direct assay, PMID 40015273
- SPOM_SPNCRNA.1195 (SPNCRNA.1195), ncRNA: target of RNA polymerase II cis-regulatory region sequence-specific DNA binding, high-throughput direct assay, PMID 40015273
- SPOM_SPNCRNA.1218 (SPNCRNA.1218), ncRNA: target of RNA polymerase II cis-regulatory region sequence-specific DNA binding, high-throughput direct assay, PMID 40015273
- SPOM_SPNCRNA.1441 (SPNCRNA.1441), ncRNA: target of RNA polymerase II cis-regulatory region sequence-specific DNA binding, high-throughput direct assay, PMID 40015273
- prl32 (SPNCRNA.32), ncRNA: target of RNA polymerase II cis-regulatory region sequence-specific DNA binding, high-throughput direct assay, PMID 40015273
- SPOM_SPNCRNA.453 (SPNCRNA.453), ncRNA: target of RNA polymerase II cis-regulatory region sequence-specific DNA binding, high-throughput direct assay, PMID 40015273
- SPOM_SPNCRNA.811 (SPNCRNA.811), ncRNA: target of RNA polymerase II cis-regulatory region sequence-specific DNA binding, high-throughput direct assay, PMID 40015273
- SPOM_SPNCRNA.92 (SPNCRNA.92), ncRNA: target of RNA polymerase II cis-regulatory region sequence-specific DNA binding, high-throughput direct assay, PMID 40015273
- SPOM_SPNCRNA.93 (SPNCRNA.93), ncRNA: target of RNA polymerase II cis-regulatory region sequence-specific DNA binding, high-throughput direct assay, PMID 40015273
- SPOM_SPRRNA.20 (SPRRNA.20), 5S ribosomal RNA: target of RNA polymerase II cis-regulatory region sequence-specific DNA binding, high-throughput direct assay, PMID 40015273
